Organism: Haemophilus influenzae (strain ATCC 51907 / DSM 11121 / KW20 / Rd)

Sub-pathway: glutaryl-CoA from L-lysine
Step 6 of 6: Dihydrolipoyllysine-residue succinyltransferase component of 2-oxoglutarate dehydrogenase complex, gene sucB (HI_1661), UniProt P45302, EC 2.3.1.61
  N(6)-[(R)-dihydrolipoyl]-L-lysyl-[protein] + succinyl-CoA = N(6)-[(R)-S(8)-succinyldihydrolipoyl]-L-lysyl-[protein] + CoA [RHEA:15213]
  Cofactors: (R)-lipoate
  Function: E2 component of the 2-oxoglutarate dehydrogenase (OGDH) complex which catalyzes the second step in the conversion of 2-oxoglutarate to succinyl-CoA and CO(2).

Pathway: L-lysine degradation via saccharopine pathway (amino-acid degradation) in Haemophilus influenzae (strain ATCC 51907 / DSM 11121 / KW20 / Rd).
